Reaction: NADP+ + S-(Hydroxymethyl)glutathione <-> H+ + NADPH + S-Formylglutathione (SABIO-RK)

Homo sapiens: alcohol dehydrogenase (EC 1.1.1.1).
  - NADP+ + S-(Hydroxymethyl)glutathione => S-Formylglutathione + H+ + NADPH; rate law Michaelis-Menten; recombinant; pH 7.5, 25 °C; Km(NADP+) 0.0036 ± 0.00055 M, kcat/Km(NADP+) 500 M^-1 s^-1, concentration(S-(Hydroxymethyl)glutathione) 0.0003 M, kcat 1.833 ± 0.2667 s^-1